A compound

Properties
  Formula: C7H7Cl
  Exact mass: 126.0236
  Mol weight: 126.58

Name of this compound: Benzyl chloride
KEGG compound C19167

Cross-references
  CAS: 100-44-7
  PubChem: 124489839
  PDB-CCD: 9CL[PDBj]
